KEGG Reference pathway: colored boxes correspond to differentially expressed genes in muscle of gravid rainbow trout fish versus sterile fish that are assigned to the fatty acid metabolic pathway
Effect of sexual maturation on muscle gene expression of rainbow trout: RNA-Seq approach. Mohamed Salem, et al. Physiol Rep. 2013 Oct;1(5):e00120. PMC3841051, F4

KEGG Reference pathway: colored boxes correspond to differentially expressed genes in muscle of gravid rainbow trout fish versus sterile fish that are assigned to the fatty acid metabolic pathway. Gene annotations and expression values are provided in Table .
